# FAUC213
Type: synthetic organic

Targets:
- D4 receptor [Drd4] (agonist, partial agonist; pKi 9.0; rat; PMID 15448188)
- D4 receptor [Drd4] (antagonist; pKi 9.0; rat; PMID 15448188)